Organism: Rattus norvegicus
Source: PhosphoSitePlus regulatory sites

Modified sites with a known effect (6):
- K58 ubiquitylation: VQSENEPkVLDPEGD | function: protein degradation | PMID 25448846
- K71 ubiquitylation: GDLLCIAkTFSYLRE | function: protein degradation | PMID 25448846
- K97 ubiquitylation: EARQHLQkMPEGTFL | domain SH2 | function: protein degradation | PMID 25448846
- K120 ubiquitylation: YLFTLSVkTTRGPTN | domain SH2 | function: protein degradation | PMID 25448846
- K187 ubiquitylation: TPALPVSkPDAPGDP | function: protein degradation | PMID 25448846
- K207 ubiquitylation: VATAVHLkLVQPFVR | function: protein degradation | PMID 25448846

Protein: Cish (cytokine inducible SH2-containing protein)
UniProt: O70512
